Energy Metabolism:Oxidative phosphorylation in an organism that the file does not name
Subsystem of OptFlux repository model iCY1106, a genome-scale metabolic model of an organism that the file does not name. It holds 5 reactions and 7 genes.

- adenosine 5'-triphosphate [cytoplasm] + H2O [cytoplasm] + potassium [extracellular] => adenosine 5'-diphosphate [cytoplasm] + orthophosphate [cytoplasm] + potassium [cytoplasm]. H+/K+-exchanging ATPase (EC 3.6.3.10), encoded by (MA-334-355) or (MA-189-221) or (MA-072-242).
- 6 H+ [mitochondrion] + 0.5 oxygen [mitochondrion] + 2 ferrocytochrome c [mitochondrion] => 4 H+ [cytoplasm] + H2O [mitochondrion] + 2 ferricytochrome c [mitochondrion]. cytochrome-c oxidase (EC 1.9.3.1), encoded by (MA-083-2) or (MA-213-327).
- adenosine 5'-triphosphate [cytoplasm] + H2O [cytoplasm] + copper [cytoplasm] => adenosine 5'-diphosphate [cytoplasm] + orthophosphate [cytoplasm] + copper [extracellular]. Cu2+-exporting ATPase (EC 3.6.3.4), encoded by (MA-190-90) or (MA-189-221).
- fumarate + FADH2 => succinate + FAD in the mitochondrion. Succinate reductase (EC 1.3.99.1), encoded by MA-112-188.
- fumarate + FADH2 => FAD + succinate in the cytoplasm. Succinate reductase (EC 1.3.99.1), encoded by MA-112-188.